MNXR153729: galactonate:proton symport

Reaction: 2 PMF (MNXM01) [side 1] + D-galactonate (MNXM1734) [side 1] = 2 PMF (MNXM01) [side 2] + D-galactonate (MNXM1734) [side 2]
Mass and charge balanced. Transport between compartments.
Compounds:
- PMF (MNXM01; mnx:PMF), H, charge 1, SMILES [H+]
- D-galactonate (MNXM1734; chebi:12931), C6H11O7, charge -1, SMILES O=C([O-])[C@H](O)[C@@H](O)[C@@H](O)[C@H](O)CO

The same reaction in each source database:
- MetaCyc TRANS-RXN-16 (galactonate:proton symport): 2 H+ [outside] + D-galactonate [outside] <=> 2 H+ [inside] + D-galactonate [inside]
